2S-Hydroxytetradecanoic acid
KEGG compound C13790
Also called: 2S-Hydroxytetradecanoate

[Properties]
Formula: C14H28O3
Exact mass: 244.2038
Mol weight: 244.3703

[Classification]
Lipids > FA  Fatty acyls > FA01 Fatty Acids and Conjugates > FA0105 Hydroxy fatty acids

[Cross-references]
PubChem: 854035
ChEBI: 85937
LIPIDMAPS: LMFA01050001
3DMET: B04577
NIKKAJI: J77.150C
